(E)-alk-1-en-1-SO-peroxol isomerase [(Z)-alkanethial S-oxide-forming]
KEGG reaction R12914

## Equation
(E)-Alk-1-en-1-SO-peroxol <=> (Z)-Alkanethial oxide

## Compounds
(E)-Alk-1-en-1-SO-peroxol (C22413)
(Z)-Alkanethial oxide (C22415)

## Enzymes
lachrymatory-factor synthase (EC 5.3.99.12)
